EMP1
Organism: Homo sapiens
Identifier: P54849
Protein name: Epithelial membrane protein 1

Regulation collected from pathway and interaction resources:
- AR (Androgen receptor) regulates transcription of EMP1 [HTRIdb; PMID 20610535]
- CTNNB1 (Catenin beta-1) induces transcription of EMP1 [TFactS; PMID 12154096]
- ESR1 (Estrogen receptor) induces transcription of EMP1 [ExTRI, NTNU.Curated; PMID 10207076]
- MYC (Myc proto-oncogene protein) induces transcription of EMP1 [ExTRI, NTNU.Curated; PMID 10207076]
- Small molecules without a cited paper, each acts on EMP1: 123631 [CancerDrugsDB]
- ab074278 acts on EMP1 [ncRDeathDB; PMID 25165097]
- Binding partners, no direction known: SMIM3 [HuRI, IntAct; PMID 25416956, 32296183]

Intercellular roles and location: cell surface, intracellular, transmembrane